asperterpenoid A biosynthetic gene cluster (FunBGCs FBGC00136)

Organism: Talaromyces wortmannii ATCC 26942
Core enzymes: chimeric TS

Genes, in cluster order
- aspA (AZQ56742.1; 493 aa, -): cytochrome P450 monooxygenase AspA
- aspB (AZQ56743.1; 498 aa, -): cytochrome P450 monooxygenase AspB
- aspC (AZQ56744.1; 754 aa, +): terpene synthase AspC

References: PMID 30548032, doi:10.1039/c8ob02832j